# 3-dehydroquinate synthase
EC 4.2.3.4
Class: Lyases > Carbon-oxygen lyases > Acting on phosphates
Systematic name: 3-deoxy-D-arabino-hept-2-ulosonate-7-phosphate phosphate-lyase (cyclizing; 3-dehydroquinate-forming)
Also called: 5-dehydroquinate synthase; 5-dehydroquinic acid synthetase; dehydroquinate synthase; 3-dehydroquinate synthetase; 3-deoxy-arabino-heptulosonate-7-phosphate phosphate-lyase (cyclizing); 3-deoxy-arabino-heptulonate-7-phosphate phosphate-lyase (cyclizing); 3-deoxy-arabino-heptulonate-7-phosphate phosphate-lyase (cyclizing; 3-dehydroquinate-forming)

## Reaction
* 3-deoxy-D-arabino-hept-2-ulosonate 7-phosphate = 3-dehydroquinate + phosphate

## Reactions in KEGG
* 2-Dehydro-3-deoxy-D-arabino-heptonate 7-phosphate <=> 3-Dehydroquinate + Orthophosphate (R03083)

## Substrates
* 3-deoxy-D-arabino-hept-2-ulosonate 7-phosphate

## Products
* 3-dehydroquinate; phosphate

## Pathways
* Phenylalanine, tyrosine and tryptophan biosynthesis (map00400)
* Metabolic pathways (map01100)
* Biosynthesis of secondary metabolites (map01110)

## Comment
* Requires Co2+ and bound NAD+. The hydrogen atoms on C-7 of the substrate are retained on C-2 of the product.

## Orthologs
* 3-dehydroquinate synthase (aroB, K01735): Arabidopsis AT5G66120; E. coli aroB
* pentafunctional AROM polypeptide (ARO1, K13830): budding yeast ARO1
* shikimate kinase / 3-dehydroquinate synthase (aroKB, K13829)

## History
* EC 4.2.3.4 created 1978 as EC 4.6.1.3, transferred 2000 to EC 4.2.3.4, modified 2002

## References
* Rotenberg SL and Sprinson DB. Mechanism and stereochemistry of 5-dehydroquinate synthetase. Proc Natl Acad Sci U S A 67:1669-72 (1970) PMID:5275368
* SRINIVASAN PR et al. THE ENZYMIC CONVERSION OF 3-DEOXY-D-ARABINO-HEPTULOSONIC ACID 7-PHOSPHATE TO 5-DEHYDROQUINATE. J Biol Chem 238:3176-82 (1963) PMID:14085358
* Bender SL et al. Dehydroquinate synthase: the role of divalent metal cations and of nicotinamide adenine dinucleotide in catalysis. Biochemistry 28:7555-60 (1989) PMID:2514789
* Carpenter EP et al. Structure of dehydroquinate synthase reveals an active site capable of multistep catalysis. Nature 394:299-302 (1998) PMID:9685163
